Source: MetaCyc pathway diagram

Processes:
1. trp + keto-phenylpyruvate => (indol-3-yl)pyruvate + phe
   catalysed by: TdiD; aromatic amino acid aminotransferase II
2. 2-oxoglutarate + trp <=> glu + (indol-3-yl)pyruvate
   catalysed by: AAT1 (inhibited by (indol-3-yl)pyruvate); tryptophan aminotransferase [cytoplasm]; L-tryptophan transaminase; aromatic amino acid aminotransferase I; L-tryptophan aminotransferase
3. (indol-3-yl)pyruvate + H+ => (indol-3-yl)acetaldehyde + CO2
   catalysed by: indole-3-acetaldehyde oxidase / indolepyruvate decarboxylase (indolepyruvate decarboxylase subunit a, indolepyruvate decarboxylase subunit c, indolepyruvate decarboxylase subunit b); pyruvate decarboxylase 1; IpdC (needs or is activated by Mg2+, thiamine diphosphate) (inhibited by keto-phenylpyruvate, 2-oxoglutarate, pyruvate); pyruvate decarboxylase 2; 2-oxo acid decarboxylase; pyruvate decarboxylase 3; IpdC
4. NADH + H+ + (indol-3-yl)acetaldehyde => NAD+ + indole-3-ethanol
   catalysed by: alcohol dehydrogenase V; alcohol dehydrogenase IV; alcohol dehydrogenase III; alcohol dehydrogenase I; alcohol dehydrogenase II; S-hydroxymethyl-glutathione dehydrogenase/S-nitrosoglutathione dehydrogenase

Pathway name: L-tryptophan degradation VIII (to tryptophol)

Identifier: PWY-5081
